Peptidoglycan biosynthesis in Enterococcus faecium (strain Aus0004)

Class: Cell wall biogenesis

Member: Aspartate racemase, gene EFAU004_01689, UniProt H8L901, EC 5.1.1.13
  L-aspartate = D-aspartate [RHEA:14973]
  Function: Aspartate racemase that provides the D-aspartate required by the D-aspartate ligase to be added onto the lysine residue in the peptidoglycan precursor UDP-MurNAc-pentapeptide.
  Evidence for the pathway: experimental (PMID:16510449)
Member: D-aspartate ligase, gene EFAU004_01690, UniProt H8L902, EC 6.3.1.12
  [beta-GlcNAc-(1->4)-Mur2Ac(oyl-L-Ala-gamma-D-Glu-L-Lys-D-Ala-D-Ala)](n) + n D-aspartate + n ATP = [beta-GlcNAc-(1->4)-Mur2Ac(oyl-L-Ala-gamma-D-Glu-6-N-(beta-D-Asp)-L-Lys-D-Ala-D-Ala)]n + n ADP + n phosphate + n H(+) [RHEA:10752] PMID:16510449
  Cofactors: Mg(2+)
  Evidence for the pathway: experimental (PMID:16510449)
